Pathway figure: Canonical pathway analysis
Paper: Gene expression patterns following unilateral traumatic brain injury reveals a local pro-inflammatory and remote anti-inflammatory response. Todd E White, et al. BMC Genomics. 2013;14:282-282. PMC3669032, F6
Automatic matches of the figure's words to Homo sapiens gene names (unchecked): TNF, STAT3, MAPKAPK2, SF, A2M

Caption: Canonical pathway analysis. The IL-6 signaling pathway showing the relative expression values for all TBI-I IR genes (A) and all TBI-C IR genes (B) involved in this pathway. red: relative increase in expression; green: relative decrease in expression; white: no change in expression.
